EZH2: innate immunity interactions
Curated in InnateDB. Organism: Homo sapiens.

- CHD5 interacts with EZH2 (physical association; CHD5 dna). chromatin immunoprecipitation assay, hepatocyte, hepatoma cell line, PMID 26517514
- CTNNB1 physically interacts with EZH2 (physical interaction). gst pull down, PMID 17502350; coimmunoprecipitation, epithelial cell, breast adenocarcinoma cell line, PMID 17502350; pull down, PMID 17502350
- Complex of 3 interactors (physical association). anti bait coimmunoprecipitation, epithelial cell, breast adenocarcinoma cell line, PMID 24619877
- Complex of 3 interactors (physical association). chromatin immunoprecipitation assay, epithelial cell, medullary breast carcinoma cell, PMID 25479686
- Complex of 4 interactors (transcriptional regulation; MYC dna). chromatin immunoprecipitation assays, epithelial cell, breast adenocarcinoma cell line, PMID 17502350
- E2F1 interacts with EZH2 (physical association; EZH2 dna). chromatin immunoprecipitation assay, fibroblast, dermis, PMID 25255445
- E2F6 physically interacts with EZH2 (physical interaction). coimmunoprecipitation, fibroblast, lung, PMID 15536069
- EED interacts with EZH2 (physical association). affinity chromatography technology, PMID 18285464; affinity chromatography technology, PMID 16314526; affinity chromatography technology, PMID 19026780; affinity chromatography technology, PMID 19026781; affinity chromatography technology, PMID 18931660; affinity chromatography technology, PMID 15882624; affinity chromatography technology, PMID 10581039; affinity chromatography technology, PMID 9742080; affinity chromatography technology, PMID 9584197; affinity chromatography technology, PMID 21135039; affinity chromatography technology, PMID 11158321; affinity chromatography technology, PMID 9584199; affinity chromatography technology, PMID 21190999; anti tag coimmunoprecipitation, PMID 21078963; anti bait coimmunoprecipitation, epithelial cell, prostate gland, PMID 24457600; affinity chromatography technology, PMID 24457600; affinity chromatography technology, PMID 23624935
- EED physically interacts with EZH2 (physical interaction). coimmunoprecipitation, embryonic kidney cell line, PMID 15536069; pull down, PMID 15225548; two hybrid, PMID 9584197; pull down, PMID 17937919; pull down, PMID 9742080; two hybrid, PMID 9742080; enzymatic study, PMID 21123648; pull down, PMID 21123648; affinity chromatography technology, PMID 15225548; two hybrid, PMID 9584199; pull down, PMID 24457600
- EZH2 interacts with ACTG1 (physical association). anti bait coimmunoprecipitation, epithelial cell, prostate gland, PMID 24457600; affinity chromatography technology, PMID 24457600
- EZH2 interacts with ACTN1 (physical association). anti bait coimmunoprecipitation, epithelial cell, prostate gland, PMID 24457600; affinity chromatography technology, PMID 24457600
- EZH2 interacts with ADAR (physical association). anti bait coimmunoprecipitation, epithelial cell, prostate gland, PMID 24457600; affinity chromatography technology, PMID 24457600
- EZH2 interacts with AEBP2 (physical association). anti bait coimmunoprecipitation, epithelial cell, prostate gland, PMID 24457600; affinity chromatography technology, PMID 24457600
- EZH2 interacts with AKAP8 (physical association). anti bait coimmunoprecipitation, epithelial cell, prostate gland, PMID 24457600; affinity chromatography technology, PMID 24457600
- EZH2 interacts with ANKFY1 (physical association). anti bait coimmunoprecipitation, epithelial cell, prostate gland, PMID 24457600; affinity chromatography technology, PMID 24457600
- EZH2 interacts with ANXA4 (physical association). anti bait coimmunoprecipitation, epithelial cell, prostate gland, PMID 24457600; affinity chromatography technology, PMID 24457600
- EZH2 interacts with AR (physical association). anti bait coimmunoprecipitation, epithelial cell, prostate gland, PMID 24457600; affinity chromatography technology, PMID 24457600
- EZH2 interacts with ARG1 (physical association). anti bait coimmunoprecipitation, epithelial cell, prostate gland, PMID 24457600; affinity chromatography technology, PMID 24457600
- EZH2 interacts with ASPSCR1 (physical association). anti bait coimmunoprecipitation, epithelial cell, prostate gland, PMID 24457600; affinity chromatography technology, PMID 24457600
- EZH2 interacts with ATP2A2 (physical association). anti bait coimmunoprecipitation, epithelial cell, prostate gland, PMID 24457600; affinity chromatography technology, PMID 24457600
- EZH2 interacts with ATP5B (physical association). anti bait coimmunoprecipitation, epithelial cell, prostate gland, PMID 24457600; affinity chromatography technology, PMID 24457600
- EZH2 interacts with ATP5C1 (physical association). anti bait coimmunoprecipitation, epithelial cell, prostate gland, PMID 24457600; affinity chromatography technology, PMID 24457600
- EZH2 interacts with CALML3 (physical association). anti bait coimmunoprecipitation, epithelial cell, prostate gland, PMID 24457600; affinity chromatography technology, PMID 24457600
- EZH2 interacts with CDKN2A (physical association; CDKN2A dna). chromatin immunoprecipitation assay, eosinophilic leukemia cell line, PMID 25955299
- EZH2 interacts with CEBPD (physical association). chromatin immunoprecipitation assay, epithelial cell, cervical cancer cell line, PMID 18753137
- EZH2 interacts with CHCHD3 (physical association). anti bait coimmunoprecipitation, epithelial cell, prostate gland, PMID 24457600; affinity chromatography technology, PMID 24457600
- EZH2 interacts with CHD5 (physical association; CHD5 dna). chromatin immunoprecipitation assay, epithelial cell, liver cancer cell, PMID 26517514
- EZH2 interacts with CIT (physical association). anti bait coimmunoprecipitation, epithelial cell, prostate gland, PMID 24457600; affinity chromatography technology, PMID 24457600
- EZH2 interacts with CNBP (physical association). anti bait coimmunoprecipitation, epithelial cell, prostate gland, PMID 24457600; affinity chromatography technology, PMID 24457600
- EZH2 interacts with COPB1 (physical association). anti bait coimmunoprecipitation, epithelial cell, prostate gland, PMID 24457600; affinity chromatography technology, PMID 24457600
- EZH2 interacts with CPSF1 (physical association). anti bait coimmunoprecipitation, epithelial cell, prostate gland, PMID 24457600; affinity chromatography technology, PMID 24457600
- EZH2 interacts with CPSF2 (physical association). anti bait coimmunoprecipitation, epithelial cell, prostate gland, PMID 24457600; affinity chromatography technology, PMID 24457600
- EZH2 interacts with CPSF6 (physical association). anti bait coimmunoprecipitation, epithelial cell, prostate gland, PMID 24457600; affinity chromatography technology, PMID 24457600
- EZH2 interacts with CPSF7 (physical association). anti bait coimmunoprecipitation, epithelial cell, prostate gland, PMID 24457600; affinity chromatography technology, PMID 24457600
- EZH2 interacts with CSDA (physical association). anti bait coimmunoprecipitation, epithelial cell, prostate gland, PMID 24457600; affinity chromatography technology, PMID 24457600
- EZH2 interacts with CTNNA1 (physical association; CTNNA1 dna). chromatin immunoprecipitation assay, myeloblast, promyelocytic leukemia cell line, PMID 20371743
- EZH2 interacts with DAZAP1 (physical association). anti bait coimmunoprecipitation, epithelial cell, prostate gland, PMID 24457600; affinity chromatography technology, PMID 24457600
- EZH2 interacts with DBN1 (physical association). anti bait coimmunoprecipitation, epithelial cell, prostate gland, PMID 24457600; affinity chromatography technology, PMID 24457600
- EZH2 interacts with DDX5 (physical association). anti bait coimmunoprecipitation, epithelial cell, prostate gland, PMID 24457600; affinity chromatography technology, PMID 24457600
- EZH2 interacts with DHX30 (physical association). anti bait coimmunoprecipitation, epithelial cell, prostate gland, PMID 24457600; affinity chromatography technology, PMID 24457600
- EZH2 interacts with DHX36 (physical association). anti bait coimmunoprecipitation, epithelial cell, prostate gland, PMID 24457600; affinity chromatography technology, PMID 24457600
- EZH2 interacts with DHX9 (physical association). anti bait coimmunoprecipitation, epithelial cell, prostate gland, PMID 24457600; affinity chromatography technology, PMID 24457600
- EZH2 interacts with DSC3 (physical association). anti bait coimmunoprecipitation, epithelial cell, prostate gland, PMID 24457600; affinity chromatography technology, PMID 24457600
- EZH2 interacts with DYNLT3 (physical association). anti bait coimmunoprecipitation, epithelial cell, prostate gland, PMID 24457600; affinity chromatography technology, PMID 24457600
- EZH2 interacts with EFTUD2 (physical association). anti bait coimmunoprecipitation, epithelial cell, prostate gland, PMID 24457600; affinity chromatography technology, PMID 24457600
- EZH2 interacts with EGR1 (physical association; EGR1 dna). chromatin immunoprecipitation assay, epithelial cell, embryonic kidney cell line, PMID 18519690
- EZH2 interacts with ELAVL1 (physical association). anti bait coimmunoprecipitation, epithelial cell, prostate gland, PMID 24457600; affinity chromatography technology, PMID 24457600
- EZH2 interacts with EPRS (physical association). anti bait coimmunoprecipitation, epithelial cell, prostate gland, PMID 24457600; affinity chromatography technology, PMID 24457600
- EZH2 interacts with ERH (physical association). anti bait coimmunoprecipitation, epithelial cell, prostate gland, PMID 24457600; affinity chromatography technology, PMID 24457600
- EZH2 interacts with EWSR1 (physical association). anti bait coimmunoprecipitation, epithelial cell, prostate gland, PMID 24457600; affinity chromatography technology, PMID 24457600
- EZH2 interacts with FABP5 (physical association). anti bait coimmunoprecipitation, epithelial cell, prostate gland, PMID 24457600; affinity chromatography technology, PMID 24457600
- EZH2 interacts with FAM120A (physical association). anti bait coimmunoprecipitation, epithelial cell, prostate gland, PMID 24457600; affinity chromatography technology, PMID 24457600
- EZH2 interacts with FAM208A (physical association). anti bait coimmunoprecipitation, epithelial cell, prostate gland, PMID 24457600; affinity chromatography technology, PMID 24457600
- EZH2 interacts with FBL (physical association). anti bait coimmunoprecipitation, epithelial cell, prostate gland, PMID 24457600; affinity chromatography technology, PMID 24457600
- EZH2 interacts with FBXL18 (physical association). anti bait coimmunoprecipitation, epithelial cell, prostate gland, PMID 24457600; affinity chromatography technology, PMID 24457600
- EZH2 interacts with FIP1L1 (physical association). anti bait coimmunoprecipitation, epithelial cell, prostate gland, PMID 24457600; affinity chromatography technology, PMID 24457600
- EZH2 interacts with FLG (physical association). anti bait coimmunoprecipitation, epithelial cell, prostate gland, PMID 24457600; affinity chromatography technology, PMID 24457600
- EZH2 interacts with GNB2L1 (physical association). anti bait coimmunoprecipitation, epithelial cell, prostate gland, PMID 24457600; affinity chromatography technology, PMID 24457600
- EZH2 interacts with H2AFY (physical association). anti bait coimmunoprecipitation, PMID 19734898; anti bait coimmunoprecipitation, epithelial cell, prostate gland, PMID 24457600; affinity chromatography technology, PMID 24457600
- EZH2 interacts with HIST4H4 (physical association). anti bait coimmunoprecipitation, epithelial cell, prostate gland, PMID 24457600; affinity chromatography technology, PMID 24457600
- EZH2 interacts with HNRNPAB (physical association). anti bait coimmunoprecipitation, epithelial cell, prostate gland, PMID 24457600; affinity chromatography technology, PMID 24457600
- EZH2 interacts with HOXA1 (physical association; HOXA1 dna). chromatin immunoprecipitation assay, epithelial cell, breast adenocarcinoma cell line, PMID 24619877
- EZH2 interacts with HOXA5 (physical association; HOXA5 dna). chromatin immunoprecipitation assay, epithelial cell, breast adenocarcinoma cell line, PMID 24619877
- EZH2 interacts with HSPA1B (physical association). anti bait coimmunoprecipitation, epithelial cell, prostate gland, PMID 24457600; affinity chromatography technology, PMID 24457600
- EZH2 interacts with HSPB1 (physical association). anti bait coimmunoprecipitation, epithelial cell, prostate gland, PMID 24457600; affinity chromatography technology, PMID 24457600
- EZH2 interacts with HYOU1 (physical association). anti bait coimmunoprecipitation, epithelial cell, prostate gland, PMID 24457600; affinity chromatography technology, PMID 24457600
- EZH2 interacts with IGLL5 (physical association). anti bait coimmunoprecipitation, epithelial cell, prostate gland, PMID 24457600; affinity chromatography technology, PMID 24457600
- EZH2 interacts with ILF2 (physical association). anti bait coimmunoprecipitation, epithelial cell, prostate gland, PMID 24457600; affinity chromatography technology, PMID 24457600
- EZH2 interacts with ILF3 (physical association). anti bait coimmunoprecipitation, epithelial cell, prostate gland, PMID 24457600; affinity chromatography technology, PMID 24457600
- EZH2 interacts with IMMT (physical association). anti bait coimmunoprecipitation, epithelial cell, prostate gland, PMID 24457600; affinity chromatography technology, PMID 24457600
- EZH2 interacts with KAT7 (physical association). anti bait coimmunoprecipitation, epithelial cell, prostate gland, PMID 24457600; affinity chromatography technology, PMID 24457600
- EZH2 interacts with KHDRBS1 (physical association). anti bait coimmunoprecipitation, epithelial cell, prostate gland, PMID 24457600; affinity chromatography technology, PMID 24457600
- EZH2 interacts with KIF5B (physical association). anti bait coimmunoprecipitation, epithelial cell, prostate gland, PMID 24457600; affinity chromatography technology, PMID 24457600
- EZH2 interacts with KLC1 (physical association). anti bait coimmunoprecipitation, epithelial cell, prostate gland, PMID 24457600; affinity chromatography technology, PMID 24457600
- EZH2 interacts with KLC2 (physical association). anti bait coimmunoprecipitation, epithelial cell, prostate gland, PMID 24457600; affinity chromatography technology, PMID 24457600
- EZH2 interacts with KLC4 (physical association). anti bait coimmunoprecipitation, epithelial cell, prostate gland, PMID 24457600; affinity chromatography technology, PMID 24457600
- EZH2 interacts with KLHL12 (physical association). anti bait coimmunoprecipitation, epithelial cell, prostate gland, PMID 24457600; affinity chromatography technology, PMID 24457600
- EZH2 interacts with LARP1 (physical association). anti bait coimmunoprecipitation, epithelial cell, prostate gland, PMID 24457600; affinity chromatography technology, PMID 24457600
- EZH2 interacts with LGALS7 (physical association). anti bait coimmunoprecipitation, epithelial cell, prostate gland, PMID 24457600; affinity chromatography technology, PMID 24457600
- EZH2 interacts with LIMA1 (physical association). anti bait coimmunoprecipitation, epithelial cell, prostate gland, PMID 24457600; affinity chromatography technology, PMID 24457600
- EZH2 interacts with LRPPRC (physical association). anti bait coimmunoprecipitation, epithelial cell, prostate gland, PMID 24457600; affinity chromatography technology, PMID 24457600
- EZH2 interacts with LRRC40 (physical association). anti bait coimmunoprecipitation, epithelial cell, prostate gland, PMID 24457600; affinity chromatography technology, PMID 24457600
- EZH2 interacts with LUC7L2 (physical association). anti bait coimmunoprecipitation, epithelial cell, prostate gland, PMID 24457600; affinity chromatography technology, PMID 24457600
- EZH2 interacts with MAGOH (physical association). anti bait coimmunoprecipitation, epithelial cell, prostate gland, PMID 24457600; affinity chromatography technology, PMID 24457600
- EZH2 interacts with MTF2 (physical association). affinity chromatography technology, PMID 20123894; anti bait coimmunoprecipitation, epithelial cell, prostate gland, PMID 24457600; affinity chromatography technology, PMID 24457600
- EZH2 interacts with MYLPF (physical association). anti bait coimmunoprecipitation, epithelial cell, prostate gland, PMID 24457600; affinity chromatography technology, PMID 24457600
- EZH2 interacts with MYT1 (physical association; MYT1 dna). chromatin immunoprecipitation assay, epithelial cell, breast adenocarcinoma cell line, PMID 24619877
- EZH2 interacts with NCL (physical association). anti bait coimmunoprecipitation, epithelial cell, prostate gland, PMID 24457600; affinity chromatography technology, PMID 24457600
- EZH2 interacts with NOP2 (physical association). anti bait coimmunoprecipitation, epithelial cell, prostate gland, PMID 24457600; affinity chromatography technology, PMID 24457600
- EZH2 interacts with NPLOC4 (physical association). anti bait coimmunoprecipitation, epithelial cell, prostate gland, PMID 24457600; affinity chromatography technology, PMID 24457600
- EZH2 interacts with NUDT21 (physical association). anti bait coimmunoprecipitation, epithelial cell, prostate gland, PMID 24457600; affinity chromatography technology, PMID 24457600
- EZH2 interacts with NUMA1 (physical association). anti bait coimmunoprecipitation, epithelial cell, prostate gland, PMID 24457600; affinity chromatography technology, PMID 24457600
- EZH2 interacts with P4HB (physical association). anti bait coimmunoprecipitation, epithelial cell, prostate gland, PMID 24457600; affinity chromatography technology, PMID 24457600
- EZH2 interacts with PABPC4 (physical association). anti bait coimmunoprecipitation, epithelial cell, prostate gland, PMID 24457600; affinity chromatography technology, PMID 24457600
- EZH2 interacts with PDCD6IP (physical association). anti bait coimmunoprecipitation, epithelial cell, prostate gland, PMID 24457600; affinity chromatography technology, PMID 24457600
- EZH2 interacts with PDS5A (physical association). anti bait coimmunoprecipitation, epithelial cell, prostate gland, PMID 24457600; affinity chromatography technology, PMID 24457600
- EZH2 interacts with PGR (physical association). anti bait coimmunoprecipitation, epithelial cell, medullary breast carcinoma cell, PMID 25479686
- EZH2 interacts with PHF1 (physical association). affinity chromatography technology, PMID 18385154; affinity chromatography technology, PMID 18285464; anti bait coimmunoprecipitation, epithelial cell, prostate gland, PMID 24457600; affinity chromatography technology, PMID 24457600; anti tag coimmunoprecipitation, PMID 23142980
- EZH2 interacts with PHF19 (physical association). affinity chromatography technology, PMID 21143197; anti bait coimmunoprecipitation, epithelial cell, prostate gland, PMID 24457600; affinity chromatography technology, PMID 24457600
- EZH2 interacts with PHF5A (physical association). anti bait coimmunoprecipitation, epithelial cell, prostate gland, PMID 24457600; affinity chromatography technology, PMID 24457600
- EZH2 interacts with PHGDH (physical association). anti bait coimmunoprecipitation, epithelial cell, prostate gland, PMID 24457600; affinity chromatography technology, PMID 24457600
- EZH2 interacts with PKM2 (physical association). anti bait coimmunoprecipitation, epithelial cell, prostate gland, PMID 24457600; affinity chromatography technology, PMID 24457600
- EZH2 interacts with PLEC (physical association). anti bait coimmunoprecipitation, epithelial cell, prostate gland, PMID 24457600; affinity chromatography technology, PMID 24457600
- EZH2 interacts with POTEE (physical association). anti bait coimmunoprecipitation, epithelial cell, prostate gland, PMID 24457600; affinity chromatography technology, PMID 24457600
- EZH2 interacts with PTEN (physical association; PTEN dna). chromatin immunoprecipitation assay, eosinophilic leukemia cell line, PMID 25955299
- EZH2 interacts with RALY (physical association). anti bait coimmunoprecipitation, epithelial cell, prostate gland, PMID 24457600; affinity chromatography technology, PMID 24457600
- EZH2 interacts with RAP1GAP (physical association). anti bait coimmunoprecipitation, epithelial cell, prostate gland, PMID 24457600; affinity chromatography technology, PMID 24457600
- EZH2 interacts with RARB (physical association; RARB dna). chromatin immunoprecipitation assay, epithelial cell, breast adenocarcinoma cell line, PMID 24619877
- EZH2 interacts with RBBP4 (physical association). affinity chromatography technology, PMID 20123894; anti bait coimmunoprecipitation, epithelial cell, prostate gland, PMID 24457600; affinity chromatography technology, PMID 24457600
- EZH2 interacts with RBBP7 (physical association). anti bait coimmunoprecipitation, epithelial cell, prostate gland, PMID 24457600; affinity chromatography technology, PMID 24457600
- EZH2 interacts with RBM14 (physical association). anti bait coimmunoprecipitation, epithelial cell, prostate gland, PMID 24457600; affinity chromatography technology, PMID 24457600
- EZH2 interacts with RBM39 (physical association). anti bait coimmunoprecipitation, epithelial cell, prostate gland, PMID 24457600; affinity chromatography technology, PMID 24457600
- EZH2 interacts with SAFB2 (physical association). anti bait coimmunoprecipitation, epithelial cell, prostate gland, PMID 24457600; affinity chromatography technology, PMID 24457600
- EZH2 interacts with SDCBP (physical association). anti bait coimmunoprecipitation, epithelial cell, prostate gland, PMID 24457600; affinity chromatography technology, PMID 24457600
- EZH2 interacts with SERPINB12 (physical association). anti bait coimmunoprecipitation, epithelial cell, prostate gland, PMID 24457600; affinity chromatography technology, PMID 24457600
- EZH2 interacts with SF3B1 (physical association). anti bait coimmunoprecipitation, epithelial cell, prostate gland, PMID 24457600; affinity chromatography technology, PMID 24457600
- EZH2 interacts with SF3B2 (physical association). anti bait coimmunoprecipitation, epithelial cell, prostate gland, PMID 24457600; affinity chromatography technology, PMID 24457600
- EZH2 interacts with SF3B3 (physical association). anti bait coimmunoprecipitation, epithelial cell, prostate gland, PMID 24457600; affinity chromatography technology, PMID 24457600
- EZH2 interacts with SLC25A10 (physical association). anti bait coimmunoprecipitation, epithelial cell, prostate gland, PMID 24457600; affinity chromatography technology, PMID 24457600
- EZH2 interacts with SNRNP200 (physical association). anti bait coimmunoprecipitation, epithelial cell, prostate gland, PMID 24457600; affinity chromatography technology, PMID 24457600
- EZH2 interacts with SNRNP70 (physical association). anti bait coimmunoprecipitation, epithelial cell, prostate gland, PMID 24457600; affinity chromatography technology, PMID 24457600
- EZH2 interacts with SNRPA (physical association). anti bait coimmunoprecipitation, epithelial cell, prostate gland, PMID 24457600; affinity chromatography technology, PMID 24457600
- EZH2 interacts with SNRPD1 (physical association). anti bait coimmunoprecipitation, epithelial cell, prostate gland, PMID 24457600; affinity chromatography technology, PMID 24457600
- EZH2 interacts with SNRPD2 (physical association). anti bait coimmunoprecipitation, epithelial cell, prostate gland, PMID 24457600; affinity chromatography technology, PMID 24457600
- EZH2 interacts with SNRPD3 (physical association). anti bait coimmunoprecipitation, epithelial cell, prostate gland, PMID 24457600; affinity chromatography technology, PMID 24457600
- EZH2 interacts with SNRPF (physical association). anti bait coimmunoprecipitation, epithelial cell, prostate gland, PMID 24457600; affinity chromatography technology, PMID 24457600
- EZH2 interacts with SNRPN (physical association). anti bait coimmunoprecipitation, epithelial cell, prostate gland, PMID 24457600; affinity chromatography technology, PMID 24457600
- EZH2 interacts with SON (physical association). anti bait coimmunoprecipitation, epithelial cell, prostate gland, PMID 24457600; affinity chromatography technology, PMID 24457600
- EZH2 interacts with SRSF1 (physical association). anti bait coimmunoprecipitation, epithelial cell, prostate gland, PMID 24457600; affinity chromatography technology, PMID 24457600
- EZH2 interacts with SRSF10 (physical association). anti bait coimmunoprecipitation, epithelial cell, prostate gland, PMID 24457600; affinity chromatography technology, PMID 24457600
- EZH2 interacts with SRSF3 (physical association). anti bait coimmunoprecipitation, epithelial cell, prostate gland, PMID 24457600; affinity chromatography technology, PMID 24457600
- EZH2 interacts with SRSF7 (physical association). anti bait coimmunoprecipitation, epithelial cell, prostate gland, PMID 24457600; affinity chromatography technology, PMID 24457600
- EZH2 interacts with SRSF9 (physical association). anti bait coimmunoprecipitation, epithelial cell, prostate gland, PMID 24457600; affinity chromatography technology, PMID 24457600
- EZH2 interacts with SYNE1 (physical association). anti bait coimmunoprecipitation, epithelial cell, prostate gland, PMID 24457600; affinity chromatography technology, PMID 24457600
- EZH2 interacts with TAF15 (physical association). anti bait coimmunoprecipitation, epithelial cell, prostate gland, PMID 24457600; affinity chromatography technology, PMID 24457600
- EZH2 interacts with THRAP3 (physical association). anti bait coimmunoprecipitation, epithelial cell, prostate gland, PMID 24457600; affinity chromatography technology, PMID 24457600
- EZH2 interacts with TNF (physical association; TNF dna). chromatin immunoprecipitation assay, lymphocyte, chronic myeloid leukemia cell line, PMID 24567534
- EZH2 interacts with TPI1 (physical association). anti bait coimmunoprecipitation, epithelial cell, prostate gland, PMID 24457600; affinity chromatography technology, PMID 24457600
- EZH2 interacts with TRA2A (physical association). anti bait coimmunoprecipitation, epithelial cell, prostate gland, PMID 24457600; affinity chromatography technology, PMID 24457600
- EZH2 interacts with TRIM25 (physical association). anti bait coimmunoprecipitation, epithelial cell, prostate gland, PMID 24457600; affinity chromatography technology, PMID 24457600
- EZH2 interacts with TRIM28 (physical association). anti bait coimmunoprecipitation, epithelial cell, prostate gland, PMID 24457600; affinity chromatography technology, PMID 24457600
- EZH2 interacts with TUBA1B (physical association). anti bait coimmunoprecipitation, epithelial cell, prostate gland, PMID 24457600; affinity chromatography technology, PMID 24457600
- EZH2 interacts with TUBB4B (physical association). anti bait coimmunoprecipitation, epithelial cell, prostate gland, PMID 24457600; affinity chromatography technology, PMID 24457600
- EZH2 interacts with U2AF1 (physical association). anti bait coimmunoprecipitation, epithelial cell, prostate gland, PMID 24457600; affinity chromatography technology, PMID 24457600
- EZH2 interacts with U2AF2 (physical association). anti bait coimmunoprecipitation, epithelial cell, prostate gland, PMID 24457600; affinity chromatography technology, PMID 24457600
- EZH2 interacts with UBB (physical association). affinity chromatography technology, PMID 21659531; anti bait coimmunoprecipitation, epithelial cell, prostate gland, PMID 24457600; affinity chromatography technology, PMID 24457600
- EZH2 interacts with UFD1L (physical association). anti bait coimmunoprecipitation, epithelial cell, prostate gland, PMID 24457600; affinity chromatography technology, PMID 24457600
- EZH2 interacts with UPF1 (physical association). anti bait coimmunoprecipitation, epithelial cell, prostate gland, PMID 24457600; affinity chromatography technology, PMID 24457600
- EZH2 interacts with VCP (physical association). anti bait coimmunoprecipitation, epithelial cell, prostate gland, PMID 24457600; affinity chromatography technology, PMID 24457600
- EZH2 interacts with WWP1 (physical association). anti bait coimmunoprecipitation, epithelial cell, prostate gland, PMID 24457600; affinity chromatography technology, PMID 24457600
- EZH2 interacts with WWP2 (physical association). anti bait coimmunoprecipitation, epithelial cell, prostate gland, PMID 24457600; affinity chromatography technology, PMID 24457600
- EZH2 interacts with YBX1 (physical association). anti bait coimmunoprecipitation, epithelial cell, prostate gland, PMID 24457600; affinity chromatography technology, PMID 24457600
- EZH2 interacts with ZC3HAV1 (physical association). anti bait coimmunoprecipitation, epithelial cell, prostate gland, PMID 24457600; affinity chromatography technology, PMID 24457600
- EZH2 interacts with ZNF638 (physical association). anti bait coimmunoprecipitation, epithelial cell, prostate gland, PMID 24457600; affinity chromatography technology, PMID 24457600
- EZH2 physically interacts with ESR1 (physical interaction). gst pull down, PMID 17502350; coimmunoprecipitation, epithelial cell, breast adenocarcinoma cell line, PMID 17502350; pull down, PMID 17502350
- EZH2 physically interacts with NCOA3 (physical interaction). coimmunoprecipitation, epithelial cell, breast adenocarcinoma cell line, PMID 17502350
- GATA3 interacts with EZH2 (physical association). chromatin immunoprecipitation assay, epithelial cell, medullary breast carcinoma cell, PMID 25479686
- HIST1H2AE interacts with EZH2 (physical association). anti bait coimmunoprecipitation, epithelial cell, prostate gland, PMID 24457600; affinity chromatography technology, PMID 24457600
- JARID2 interacts with EZH2 (physical association). affinity chromatography technology, PMID 20123894; anti tag coimmunoprecipitation, PMID 20075857; anti bait coimmunoprecipitation, epithelial cell, prostate gland, PMID 24457600; affinity chromatography technology, PMID 24457600
- LRRFIP1 interacts with EZH2 (physical association). anti bait coimmunoprecipitation, lymphocyte, chronic myeloid leukemia cell line, PMID 24567534; coimmunoprecipitation, lymphocyte, chronic myeloid leukemia cell line, PMID 24567534
- NFKB2 interacts with EZH2 (physical association; EZH2 dna). chromatin immunoprecipitation assay, fibroblast, dermis, PMID 25255445
- RB1 interacts with EZH2 (physical association; EZH2 dna). chromatin immunoprecipitation assay, fibroblast, dermis, PMID 25255445
- RELB interacts with EZH2 (physical association; EZH2 dna). chromatin immunoprecipitation assay, fibroblast, dermis, PMID 25255445
- SUZ12 interacts with EZH2 (physical association). affinity chromatography technology, PMID 18285464; affinity chromatography technology, PMID 18483221; affinity chromatography technology, PMID 19026780; affinity chromatography technology, PMID 18453536; affinity chromatography technology, PMID 15882624; affinity chromatography technology, PMID 20123894; affinity chromatography technology, PMID 19026781; affinity chromatography technology, PMID 18931660; anti bait coimmunoprecipitation, PMID 19734898; affinity chromatography technology, PMID 21378168; affinity chromatography technology, PMID 21135039; anti tag coimmunoprecipitation, PMID 20075857; anti tag coimmunoprecipitation, PMID 20543829; affinity chromatography technology, PMID 21884980; affinity chromatography technology, PMID 21190999; anti bait coimmunoprecipitation, epithelial cell, prostate gland, PMID 24457600; affinity chromatography technology, PMID 24457600; affinity chromatography technology, PMID 24469040; affinity chromatography technology, PMID 23624935
- null interacts with EZH2 (physical association). chromatin immunoprecipitation assay, squamous epithelial cell, lung adenocarcinoma cell line, PMID 24853421